Possible Homo sapiens genes, matched automatically to the figure's text: HMGN4, CHURC1, GGT1, GGTLC5P, GGTLC3, GGT2P, GGTLC4P

Caption: Metabolic activation of glutathione-conjugates to reactive thiols. Halogenated alkenes (X represents the alkene and Y a halogen molecule: fluorine, chlorine, or bromine) have been shown to be metabolized to nephrotoxins via this pathway (,,). The haloge-nated alkenes form glutathione-S-conjugates, which are cleaved to cysteinyl-glycine-conjugates by GGT. Aminodipeptidase cleaves the cysteinyl-glycine-conjugates to cysteine-conjugates. Cysteine-S-con-jugate beta-lyase catalyzes the production of unstable reactive thiols, which are toxic. We propose that cisplatin is metabolized through this same pathway. In the proposed pathway, Y would represent one of the chlorines in cisplatin and X would represent the remainder of the cisplatin molecule. In the proposed pathway, the sulfur of the gluta-thione molecule binds to the platinum displacing the chlorine.
Paper: Metabolism of Cisplatin to a Nephrotoxin in Proximal Tubule Cells. DANYELLE M. TOWNSEND, et al. J Am Soc Nephrol. 2003 Jan;14(1):1-10. PMC6361148, F1
Pathway figure: Metabolic activation of glutathione-conjugates to reactive thiols
